# CTH (cystathionine gamma-lyase)

Organism: Homo sapiens
Source: PhosphoSitePlus regulatory sites

Modified sites with a known effect (5):
- K73 acetylation: PTRNCLEkAVAALDG | domain Cys_Met_Meta_PP | function: protein stabilization | note: K70R mutant is resistant to both acetylation and ubiquitination and is more stable than WT | PMID 32755037
- K73 ubiquitylation: PTRNCLEkAVAALDG | domain Cys_Met_Meta_PP | function: protein degradation | PMID 32755037
- S346 phosphorylation: ESLGGFEsLAELPAI | function: molecular association, regulation; protein conformation; enzymatic activity, induced | protein binding: CTH (induced) | other binding: Other (induced) | note: induces binding to PLP | PMID 37922764
- T355 phosphorylation: AELPAIMtHASVLKN | function: molecular association, regulation; protein conformation; enzymatic activity, induced | protein binding: CTH (induced) | other binding: Other (induced) | note: induces binding to PLP | PMID 37922764
- S377 phosphorylation: SDTLIRLsVGLEDEE | domain Cys_Met_Meta_PP | function: enzymatic activity, inhibited | protein binding: Akt1 (induced) | PMID 25900831; 26539823; 29970364; 31759247

Protein type: Amino Acid Metabolism - cysteine and methionine; Amino Acid Metabolism - glycine, serine and threonine; Cell cycle regulation; EC 4.4.1.1; Energy Metabolism - nitrogen; Lyase; Other Amino Acids Metabolism - selenoamino acid
UniProt: P32929
